Ortholog: carbon dioxide concentrating mechanism protein CcmK
KEGG ortholog K08696
Symbol: ccmK

[Functional classification]
  KEGG Orthology (KO) > Not Included in Pathway or Brite > Unclassified: metabolism > Carbohydrate metabolism

[Genes in model organisms]
  Synechocystis sp. PCC 6803: ccmK

[Cross-references]
  COG: COG4577

[References]
  Tanaka S et al. Atomic-level models of the bacterial carboxysome shell. Science 319:1083-6 (2008) doi:10.1126/science.1151458
  Tanaka S et al. Insights from multiple structures of the shell proteins from the beta-carboxysome. Protein Sci 18:108-20 (2009) doi:10.1002/pro.14
